Pathway figure: Lysine-Specific Demethylase 1 (LSD1/KDM1A) Inhibition as a Target for Disease Modification in Myelofibrosis
Paper: Lysine-Specific Demethylase 1 (LSD1/KDM1A) Inhibition as a Target for Disease Modification in Myelofibrosis. Harinder Gill. Cells. 2022 Jul;11(13):2107. PMC9265913, F1

Caption: Mechanism of actions of novel agents targeting epigenetic regulators. (A) Removal of methyl groups by LSD1, inhibiting p53 methylation and abrogating cellular apoptosis. LSD1 inhibitor antagonizes LSD1 to restore tumor-suppressive effects of p53. (B) Anchoring of BET proteins to acetylated lysine residues to activate NF-κB pathway. BET inhibitors block BET proteins and the proinflammatory pathway to reduce synthesis of proinflammatory cytokines. (C) Removal of acetyl groups by HDAC, decreasing tumor-suppressor gene transcription while deacetylating HSP to aggravate JAK/STAT signaling pathway. This effect can be overcome by HDAC inhibitors. (D) Aberrant phosphorylation of PRMT5 by JAK2V617F, leading to impaired methylation activity. Thus, E2F is methylation for cell cycle progression and myeloproliferation. The aberrant activation can be inhibited by an PRMT5 inhibitor. Me: methylation; Ac: acetylation; LSD1: lysine-specific demethylase-1; BET: bromodomain and extraterminal domain; NF-κB: nuclear factor kappa-light-chain enhancer of activated B cells; HDAC: histone deacetylase; TS genes: tumor suppressor genes; HSP: heat shock protein; JAK: Janus kinase; STAT: signal transducer and activator of transcription; PRMT5: protein arginine methyltransferase 5; E2F: E2F transcription factor 1.
